Bmf (MGI:MGI:2176433)
GO-CAM causal activity model. Organism: Mus musculus.

Annotated activities:
- PR:000037301 acts causally upstream of or within positive regulation of apoptotic process [direct assay: PMID 23629966]
- Bmf acts causally upstream of or within positive regulation of apoptotic signaling pathway [direct assay: PMID 11546872]
- Bmf acts causally upstream of or within positive regulation of apoptotic process [direct assay: PMID 23629966]
- Bmf acts causally upstream of or within anoikis [sequence orthology: PMID 11546872]
- Bmf acts causally upstream of or within negative regulation of apoptotic signaling pathway [mutant phenotype: PMID 11546872]
- Bmf has protein binding; input Bcl2 [physical interaction: PMID 11546872]
- Bmf has protein binding; input Dynll2 [physical interaction: PMID 14561217]
- Bmf has protein binding; input Bcl2l2 [physical interaction: PMID 11546872]
Other statements:
- Bmf (located in actin cytoskeleton) [direct assay: PMID 11546872]
- Bmf (located in cytoplasm) [direct assay: PMID 11546872]